A mathematical model (Mammalia)

Compartments: cell (size 1)

Species
- pRB_E2F: symbol Y3_1; initial 1.95; InterPro IPR015652; InterPro IPR015633
- E2F: symbol Y4_1; initial 0; InterPro IPR015633
- pRB_P: symbol Y11_1; initial 0.01; KEGG C00562; InterPro IPR015652
- i_cyclinE_CDK2: symbol Y2_1; initial 0.01; UniProt O96020 CCNE2; UniProt P24941 CDK2; UniProt P24864 CCNE1
- a_cyclinE_CDK2: symbol Y1_1; initial 0; UniProt P24941 CDK2; UniProt O96020 CCNE2; UniProt P24864 CCNE1
- pRB: symbol Y5_1; initial 0.05; InterPro IPR015652
- CycD_CDK4: symbol Y6_1; initial 0; UniProt P11802 CDK4; InterPro IPR015451
- p27: symbol Y7_1; initial 15; UniProt P46527 CDKN1B
- cycE_CDK2_p27: symbol Y8_1; initial 1; UniProt P24864 CCNE1; UniProt P24941 CDK2; UniProt P46527 CDKN1B; UniProt O96020 CCNE2
- p16: symbol Y10_1; initial 5; UniProt P42771 CDKN2A
- cycD_CDK4_p27: symbol Y9_1; initial 0; UniProt P46527 CDKN1B; UniProt P11802 CDK4; InterPro IPR015451

Reactions
1. pRB/E2F complex deassociation: pRB_E2F => E2F + pRB_P
   modifiers: pRB_E2F, a_cyclinE_CDK2 (raises the rate), CycD_CDK4 (raises the rate), cycD_CDK4_p27 (raises the rate)
   rate = k1p_1 * Y6_1 * Y3_1 + k1pp_1 * Y9_1 * Y3_1 + k1_1 * Y1_1 * Y3_1
2. pRB/E2F complex formation: pRB + E2F => pRB_E2F
   rate = Mass_Action_2_1(kminus1_1, Y5_1, Y4_1)
3. cycE/CDK2 activation: i_cyclinE_CDK2 => a_cyclinE_CDK2
   rate = k2_1 * Y1_1 * Y2_1
4. cycE/CDK2 deactivation: a_cyclinE_CDK2 => i_cyclinE_CDK2
   rate = kminus2_1 * Y1_1
5. icycE/CDK2 synthesis: (nothing) => i_cyclinE_CDK2
   modifier: E2F (raises the rate)
   rate = k3_1 * Y4_1 + k3p_1
6. E2F synthesis: (nothing) => E2F
   rate = k4_1
7. E2F degradation: E2F => (nothing)
   rate = Mass_Action_1_1(kminus4_1, Y4_1)
8. icycE/CDK2 degradation: i_cyclinE_CDK2 => (nothing)
   rate = Mass_Action_1_1(k5_1, Y2_1)
9. cycD/CDK4 synthesis: (nothing) => CycD_CDK4
   rate = Mass_Action_0_1(k6_1)
10. cycD/CDK4 degradation: CycD_CDK4 => (nothing)
   rate = Mass_Action_1_1(kminus6_1, Y6_1)
11. p27 synthesis: (nothing) => p27
   rate = Mass_Action_0_1(k7_1)
12. p27 degradation via cycE/CDK2: p27 => (nothing)
   modifier: a_cyclinE_CDK2 (raises the rate)
   rate = k8_1 * Y7_1 * Y1_1
13. cycE/CDK2/p27 complex formation: a_cyclinE_CDK2 + p27 => cycE_CDK2_p27
   rate = Mass_Action_2_1(k9_1, Y1_1, Y7_1)
14. cycE/CDK2/p27 deassociation: cycE_CDK2_p27 => a_cyclinE_CDK2 + p27
   rate = Mass_Action_1_1(K10_1, Y8_1)
15. cycD/CDK4/p16 complex formation: CycD_CDK4 + p16 => (nothing)
   rate = Mass_Action_2_1(k17_1, Y6_1, Y10_1)
16. E2F auto stimulation: (nothing) => E2F
   rate = k18_1 * Y4_1
17. cycD/CDK4/p27 complex formation: p27 + CycD_CDK4 => cycD_CDK4_p27
   rate = Mass_Action_2_1(k19_1, Y7_1, Y6_1)
18. cycD/CDK4/p27 complex deassociation: cycD_CDK4_p27 => p27 + CycD_CDK4
   rate = Mass_Action_1_1(k20_1, Y9_1)
19. acycE/CDK2 degradation: a_cyclinE_CDK2 => (nothing)
   rate = k21_1 * Y1_1 * Y1_1
20. p27 degradation: p27 => (nothing)
   rate = Mass_Action_1_1(k22_1, Y7_1)
21. p16 synthesis: (nothing) => p16
   rate = Mass_Action_0_1(k23_1)
22. p16 degradation: p16 => (nothing)
   rate = Mass_Action_1_1(k24_1, Y10_1)
23. p16 synthesis inhibited by pRB: (nothing) => p16
   modifier: pRB (lowers the rate)
   rate = k25_1 / (1 + k25p_1 * Y5_1)
24. pRB synthesis inhibited by p16: (nothing) => pRB
   modifier: p16 (lowers the rate)
   rate = k26_1 / (1 + k26p_1 * Y10_1)
25. pRB synthesis: (nothing) => pRB
   rate = Mass_Action_0_1(k27_1)
26. pRB degradation: pRB => (nothing)
   rate = Mass_Action_1_1(k28_1, Y5_1)
27. pRB-p dephosphorylation: pRB_P => pRB
   rate = Mass_Action_1_1(k29_1, Y11_1)

Functions
- Mass_Action_1_1(k1, S1) = k1 * S1
- Mass_Action_2_1(k1, S1, S2) = k1 * S1 * S2
- Mass_Action_0_1(k1) = k1

Parameters
k1p_1 (k1p) = 0.5; k1pp_1 (k1pp) = 0.5; k1_1 (k1) = 0.1; k2_1 (k2) = 0.1; kminus2_1 (kminus2) = 1; k3_1 (k3) = 1.42; k3p_1 (k3p) = 0; k4_1 (k4) = 1e-06; kminus4_1 (kminus4) = 0.016; kminus1_1 (kminus1) = 0.001; k5_1 (k5) = 0.02; k6_1 (k6) = 0.018
kminus6_1 (kminus6) = 5; k7_1 (k7) = 1e-05; k8_1 (k8) = 2; k9_1 (k9) = 2; K10_1 (K10) = 0.035; k17_1 (k17) = 3.5; k18_1 (k18) = 1e-05; k19_1 (k19) = 0.05; k20_1 (k20) = 0.01; k21_1 (k21) = 0.1; k22_1 (k22) = 0.001; k23_1 (k23) = 0.2
k24_1 (k24) = 0.1; k25_1 (k25) = 0.01; k25p_1 (k25p) = 0.02; k26_1 (k26) = 0.01; k26p_1 (k26p) = 0.1; k27_1 (k27) = 0.01; k28_1 (k28) = 0.01; k29_1 (k29) = 0.001

This is Aguda1999_CellCycle (BioModels BIOMD0000000169).

Organism: Mammalia
Publication: PMID 10619492
Annotated as: Reactome REACT_1538.1, GO:0031575

The model reproduces the time profiles of p27, E2F and aE/cdk2 as depicted in Figure 5 c of the paper. Model was simulated on MathSBML.